Compound: Genistein 4'-O-phosphate
KEGG compound C23158

## Pathways
- Degradation of flavonoids (map00946)
